Pathway figure: Metabolic overview highlighting key findings from Cyclotella cryptica genome
Paper: Genome and methylome of the oleaginous diatom Cyclotella cryptica reveal genetic flexibility toward a high lipid phenotype. Jesse C. Traller, et al. Biotechnol Biofuels. 2016;9:258. PMC5124317, Fig. 7

Caption: Metabolic overview highlighting key findings from Cyclotella cryptica genome. Red numbers are referred to in the text. Enzymatic abbreviations are listed in Fig. . ED Entner–Doudoroff, IM inner membrane, OM outer membrane, PEP phosphoenolpyruvate, Fru6P fructose-6-phosphate, 3PG glycerate 3-phosphate, OAA oxaloacetate, PPP pentose phosphate pathway
